malformin C biosynthetic gene cluster (FunBGCs FBGC00368)

Organism: Aspergillus brasiliensis CBS 101740
Core enzymes: NRPS

Genes, in cluster order
- ASPBRDRAFT_134974 (OJJ67649.1; 628 aa, +): transcription factor ASPBRDRAFT_134974
- ASPBRDRAFT_134974-2 (ASPBRDRAFT_134974; OJJ67649.1; 448 aa, +): major facilitator superfamily transporter ASPBRDRAFT_134974-2
- ASPBRDRAFT_199881 (OJJ67650.1; 550 aa, -): major facilitator superfamily transporter ASPBRDRAFT_199881
- ASPBRDRAFT_161173 (OJJ67651.1; 329 aa, -): thioredoxin reductase ASPBRDRAFT_161173
- mlfA (ASPBRDRAFT_34020; OJJ67652.1; 5112 aa, +): nonribosomal peptide synthetase MlfA
- ASPBRDRAFT_78343 (OJJ67653.1; 280 aa, -): methyltransferase ASPBRDRAFT_78343
- ASPBRDRAFT_186232 (OJJ67654.1; 489 aa, +): major facilitator superfamily transporter ASPBRDRAFT_186232
- ASPBRDRAFT_78345 (OJJ67655.1; 400 aa, -): methyltransferase ASPBRDRAFT_78345
- ASPBRDRAFT_47697 (OJJ67656.1; 539 aa, -): major facilitator superfamily transporter ASPBRDRAFT_47697
- ASPBRDRAFT_199888 (OJJ67657.1; 320 aa, -): short-chain dehydrogenase/reductase ASPBRDRAFT_199888

References: PMID 30560908, doi:10.1038/s41598-018-36561-3